FCHO1
Organism: Homo sapiens
Identifier: O14526
Protein name: F-BAR domain only protein 1

Regulation collected from pathway and interaction resources:
1. ACVR1 (Activin receptor type-1) acts on FCHO1 [HPRD, PhosphoPoint; PMID 15761153]
2. Binding partners, no direction known: ZBTB16 [HPRD, SPIKE; PMID 16169070]

Intercellular roles and location: intracellular, intracellular intercellular related